Organism: Homo sapiens

Regulation collected from pathway and interaction resources:
- Signalling regulators without a cited paper, each activates [this gene product]: EIF5B, EIF6 [Wang]
- E2F4 (Transcription factor E2F4) regulates transcription of [this gene product] [HTRIdb; PMID 17531812]
- hsa-miR-374b-5p targets the mRNA of [this gene product] [miRTarBase; PMID 32617008]

Intercellular roles and location: intracellular

Target: RPL38
Identifier: P63173
Protein name: Large ribosomal subunit protein eL38